Aconitic Acid
Mus musculus, Comparative Toxicogenomics Database, MeSH D000156

Interactions in context:
- [Huang Qi co-treated with Coptidis rhizoma extract co-treated with Aconitic Acid co-treated with Centella asiatica extract] inhibits the reaction [[Streptozocin co-treated with NG-Nitroarginine Methyl Ester] results in increased expression of ACTA2 mRNA] (PMID 38282657)
- [APP protein mutant form co-treated with PSEN1 protein mutant form] results in decreased abundance of Aconitic Acid (PMID 39172838)
- IDO1 protein affects the reaction [[APP protein mutant form co-treated with PSEN1 protein mutant form] results in decreased abundance of Aconitic Acid] (PMID 39172838)
- [Huang Qi co-treated with Coptidis rhizoma extract co-treated with Aconitic Acid co-treated with Centella asiatica extract] inhibits the reaction [[Streptozocin co-treated with NG-Nitroarginine Methyl Ester] results in decreased expression of ATF3 mRNA] (PMID 38282657)
- [Huang Qi co-treated with Coptidis rhizoma extract co-treated with Aconitic Acid co-treated with Centella asiatica extract] inhibits the reaction [[Streptozocin co-treated with NG-Nitroarginine Methyl Ester] results in decreased expression of ATF3 protein] (PMID 38282657)
- [Huang Qi co-treated with Coptidis rhizoma extract co-treated with Aconitic Acid co-treated with Centella asiatica extract] inhibits the reaction [[Streptozocin co-treated with NG-Nitroarginine Methyl Ester] results in decreased expression of CELF2 mRNA] (PMID 38282657)
- [Huang Qi co-treated with Coptidis rhizoma extract co-treated with Aconitic Acid co-treated with Centella asiatica extract] inhibits the reaction [[Streptozocin co-treated with NG-Nitroarginine Methyl Ester] results in decreased expression of CELF2 protein] (PMID 38282657)
- [Huang Qi co-treated with Coptidis rhizoma extract co-treated with Aconitic Acid co-treated with Centella asiatica extract] inhibits the reaction [[Streptozocin co-treated with NG-Nitroarginine Methyl Ester] results in decreased expression of CPEB2 mRNA] (PMID 38282657)
- [Huang Qi co-treated with Coptidis rhizoma extract co-treated with Aconitic Acid co-treated with Centella asiatica extract] inhibits the reaction [[Streptozocin co-treated with NG-Nitroarginine Methyl Ester] results in decreased expression of CPEB2 protein] (PMID 38282657)
- [Huang Qi co-treated with Coptidis rhizoma extract co-treated with Aconitic Acid co-treated with Centella asiatica extract] inhibits the reaction [[Streptozocin co-treated with NG-Nitroarginine Methyl Ester] results in increased expression of DDIT3 mRNA] (PMID 38282657)
- [Huang Qi co-treated with Coptidis rhizoma extract co-treated with Aconitic Acid co-treated with Centella asiatica extract] inhibits the reaction [[Streptozocin co-treated with NG-Nitroarginine Methyl Ester] results in decreased expression of EDEM3 mRNA] (PMID 38282657)
- [Huang Qi co-treated with Coptidis rhizoma extract co-treated with Aconitic Acid co-treated with Centella asiatica extract] inhibits the reaction [[Streptozocin co-treated with NG-Nitroarginine Methyl Ester] results in decreased expression of EDEM3 protein] (PMID 38282657)
- [Huang Qi co-treated with Coptidis rhizoma extract co-treated with Aconitic Acid co-treated with Centella asiatica extract] inhibits the reaction [[Streptozocin co-treated with NG-Nitroarginine Methyl Ester] results in increased expression of FN1 protein] (PMID 38282657)
- [Huang Qi co-treated with Coptidis rhizoma extract co-treated with Aconitic Acid co-treated with Centella asiatica extract] inhibits the reaction [[Sugars co-treated with TGFB1 protein] results in increased expression of FN1 protein] (PMID 38282657)
- [Huang Qi co-treated with Coptidis rhizoma extract co-treated with Aconitic Acid co-treated with Centella asiatica extract] inhibits the reaction [[Streptozocin co-treated with NG-Nitroarginine Methyl Ester] results in increased expression of HSPA5 mRNA] (PMID 38282657)
- IDH2 protein mutant form results in increased abundance of Aconitic Acid (PMID 27469509)
- Triazines inhibits the reaction [IDH2 protein mutant form results in increased abundance of Aconitic Acid] (PMID 27469509)
- [Huang Qi co-treated with Coptidis rhizoma extract co-treated with Aconitic Acid co-treated with Centella asiatica extract] inhibits the reaction [[Streptozocin co-treated with NG-Nitroarginine Methyl Ester] results in increased expression of LAMA1 protein] (PMID 38282657)
- [Huang Qi co-treated with Coptidis rhizoma extract co-treated with Aconitic Acid co-treated with Centella asiatica extract] inhibits the reaction [[Streptozocin co-treated with NG-Nitroarginine Methyl Ester] results in increased expression of MIR377] (PMID 38282657)
- [Huang Qi co-treated with Coptidis rhizoma extract co-treated with Aconitic Acid co-treated with Centella asiatica extract] inhibits the reaction [[Streptozocin co-treated with NG-Nitroarginine Methyl Ester] results in increased expression of MIR379] (PMID 38282657)
- [Huang Qi co-treated with Coptidis rhizoma extract co-treated with Aconitic Acid co-treated with Centella asiatica extract] inhibits the reaction [[Streptozocin co-treated with NG-Nitroarginine Methyl Ester] results in increased expression of MIR494] (PMID 38282657)
- [Huang Qi co-treated with Coptidis rhizoma extract co-treated with Aconitic Acid co-treated with Centella asiatica extract] inhibits the reaction [[Streptozocin co-treated with NG-Nitroarginine Methyl Ester] results in increased expression of MIR495] (PMID 38282657)
- SLCO1A4 protein affects the abundance of Aconitic Acid (PMID 21561886)
- [Huang Qi co-treated with Coptidis rhizoma extract co-treated with Aconitic Acid co-treated with Centella asiatica extract] inhibits the reaction [[Streptozocin co-treated with NG-Nitroarginine Methyl Ester] results in increased phosphorylation of SMAD2 protein] (PMID 38282657)
- [Huang Qi co-treated with Coptidis rhizoma extract co-treated with Aconitic Acid co-treated with Centella asiatica extract] inhibits the reaction [[Streptozocin co-treated with NG-Nitroarginine Methyl Ester] results in increased phosphorylation of SMAD3 protein] (PMID 38282657)
- [Huang Qi co-treated with Coptidis rhizoma extract co-treated with Aconitic Acid co-treated with Centella asiatica extract] inhibits the reaction [[Streptozocin co-treated with NG-Nitroarginine Methyl Ester] results in increased expression of TGFB1 protein] (PMID 38282657)

Effects on cell and tissue processes:
- [ferrostatin-1 affects response to paracetamol] which results in increased abundance of Aconitic Acid, in Hepatocytes, Cell Line, Tumor (PMID 34401974)
- [Dietary Fats affects tricarboxylic acid cycle] which results in increased abundance of Aconitic Acid, in Colon, Epithelium (PMID 29346762)
